MNXR190836: D-carnitine transport via ABC system (periplasm)

Reaction: D-Carnitine [side 1] + H(+) [side 1] + ADP [side 1] + phosphate [side 1] = D-Carnitine [side 2] + ATP [side 1] + H2O [side 1]
Mass and charge balanced. Transport between compartments.
Compounds:
- D-Carnitine (MNXM1102523; biggM:crn__D)
- H(+) (MNXM1; mnx:PROTON), H, charge 1, SMILES [H+]
- ADP (MNXM40333; chebi:456216), C10H12N5O10P2, charge -3, SMILES NC1=NC=NC2=C1N=CN2[C@@H]1O[C@H](COP(=O)([O-])OP(=O)([O-])[O-])[C@@H](O)[C@H]1O
- phosphate (MNXM9; chebi:43474), HO4P, charge -2, SMILES [H]OP(=O)([O-])[O-]
- ATP (MNXM3; chebi:30616), C10H12N5O13P3, charge -4, SMILES NC1=NC=NC2=C1N=CN2[C@@H]1O[C@H](COP(=O)([O-])OP(=O)([O-])OP(=O)([O-])[O-])[C@@H](O)[C@H]1O
- H2O (WATER; mnx:WATER), H2O, charge 0, SMILES [H]O[H]

The same reaction in each source database:
- BiGG CRNDabcpp (D-carnitine transport via ABC system (periplasm)): ADP C10H12N5O10P2 [cytosol] + D-Carnitine [cytosol] + H+ [cytosol] + Phosphate [cytosol] = ATP C10H12N5O13P3 [cytosol] + H2O H2O [cytosol] + D-Carnitine [periplasm]
